MNXR165318: labdenediol synthase

Reaction: diphosphate + (13E)-labdene-8alpha,15-diol = 8-hydroxycopalyl diphosphate + H2O
Mass and charge balanced.
Compounds:
- diphosphate (MNXM11; chebi:33019), HO7P2, charge -3, SMILES [H]OP(=O)([O-])OP(=O)([O-])[O-]
- (13E)-labdene-8alpha,15-diol (MNXM527838; metacycM:CPD-18878), C20H36O2, charge 0, SMILES C/C(=C\CO)CC[C@@H]1[C@@]2(C)CCCC(C)(C)C2CC[C@@]1(C)O
- 8-hydroxycopalyl diphosphate (MNXM4530; chebi:64283), C20H35O8P2, charge -3, SMILES C/C(=C\COP(=O)([O-])OP(=O)([O-])[O-])CC[C@@H]1[C@@]2(C)CCCC(C)(C)[C@@H]2CC[C@@]1(C)O
- H2O (WATER; mnx:WATER), H2O, charge 0, SMILES [H]O[H]
EC numbers: 4.2.3

The same reaction in each source database:
- MetaCyc RXN18C3-50 (labdenediol synthase): (13E)-8alpha-hydroxylabd-13-en-15-yl diphosphate + H2O => (13E)-labdene-8alpha,15-diol + diphosphate
